NUM1 (SGD:S000002557)
GO-CAM causal activity model. Organism: Saccharomyces cerevisiae S288C.

Annotated activities:
- NUM1 acts in nuclear migration along microtubule [PMID 11121446]
- NUM1 acts in mitochondrion inheritance [PMID 23641071]
- NUM1 acts in mitochondrial fission [PMID 17336903]
- NUM1 acts in microtubule cytoskeleton organization [PMID 11121446]
- NUM1 has tubulin binding [PMID 11266443]
Other statements:
- NUM1 (located in cell cortex) [PMID 11121446]
- NUM1 (located in cellular bud tip) [PMID 11121446]
- NUM1 (located in endoplasmic reticulum) [PMID 25083872]
- NUM1 (located in mitochondrion) [PMID 14576278]